Relations of Homo sapiens IL6R in Comparative Toxicogenomics Database, through Pathway Commons
Gene-to-gene relations here were derived automatically, often by joining two papers through a shared chemical. They need not mean that one gene acts on the other.

IL6R changes the state of STAT3 [PMID 7510216, 7512451, 7537214, 7678052, 8140422, 8164674 and 16 more].
IL6R controls expression of BCL2L1 [PMID 18443271]; SOCS3.
IL6R has its expression controlled by EGF [PMID 24758408]; NOG [PMID 27188386]; TGFB1 [PMID 30165855].
IL6R has its state changed by AQP7 [PMID 11972053, 32406909]; AQP9 [PMID 11972053, 19341753, 32406909]; AS3MT [PMID 28537708, 32406909]; CTSL [PMID 23968587, 32406909]; GSTO1 [PMID 16930657, 32406909]; PNP [PMID 12928150, 19248796, 32406909]; SLCO1B1 [PMID 16479312, 32406909].
IL6R is affected by (-)-anisomycin [PMID 20116850]; 1,1,1-Trichloro-2-(o-chlorophenyl)-2-(p-chlorophenyl)ethane [PMID 22609851]; 17alpha-ethynylestradiol [PMID 11907703, 18936297, 26865667]; 17beta-estradiol [PMID 24758408, 30165855]; 17beta-hydroxy-5alpha-androstan-3-one [PMID 29581250]; 4'-epidoxorubicin [PMID 19060235]; 4,4'-sulfonyldiphenol [PMID 31601247]; 4-hydroxynon-2-enal [PMID 12419474]; 5-aza-2'-deoxycytidine [PMID 16367923]; 5-azacytidine [PMID 18443271]; Aflatoxin B2 alpha [PMID 30157460]; Arsenic [PMID 11134558, 31864032]; BKM120 [PMID 36139627]; Benzethonium [PMID 20116850]; Copper [PMID 30911355]; Glyphosate [PMID 31295307]; Lactic Acid [PMID 30851411]; Methylbenzethonium chloride [PMID 20116850]; N(alpha)-methyl-L-tryptophan [PMID 31054353]; N,N,N',N'-tetrakis(2-pyridylmethyl)ethylenediamine [PMID 19013360]; Proscillaridin [PMID 20116850]; Zinc deficiency [PMID 16979875, 18593933]; aflatoxin B1 [PMID 20106945, 27153756, 30157460]; albendazole [PMID 20116850]; alexidine [PMID 20116850].
IL6R is affected by all-trans-retinoic acid [PMID 33167477]; antimycin A [PMID 20116850]; aristolochic acid A [PMID 33212167]; arsenite(3-) [PMID 32406909, 33129825]; azathioprine [PMID 22623647]; benzene [PMID 15929907, 33064461]; benzo[a]pyrene [PMID 21632981, 21714911, 21871943, 26238291, 27901495, 32234424]; benzo[e]pyrene [PMID 30157460]; bis(2-chloroethyl) sulfide [PMID 16173061]; bisphenol A [PMID 25181051, 29275510, 30903817]; butanal [PMID 26079696]; camptothecin [PMID 20116850]; cephaeline [PMID 20116850]; chelator [PMID 30911355]; cisplatin [PMID 27392435, 30871063]; copper(II) sulfate [PMID 19549813]; crocidolite asbestos [PMID 25351596]; curcumin [PMID 34233590]; cyclosporin A [PMID 20106945, 25562108, 27989131]; daidzein [PMID 27424125]; daidzein 7-O-beta-D-glucoside [PMID 27424125]; daunorubicin [PMID 20116850]; dequalinium [PMID 20116850]; dexamethasone [PMID 1872801, 20032058]; digitoxigenin [PMID 20116850].
IL6R is affected by digoxigenin [PMID 20116850]; digoxin [PMID 20116850]; dimethyl fumarate [PMID 28134847]; dorsomorphin [PMID 27188386]; doxorubicin [PMID 29803840]; emetine [PMID 20116850]; entinostat [PMID 26272509, 27188386]; fenbendazole [PMID 20116850]; genistein [PMID 22228119, 26865667, 27424125]; genistein 7-O-beta-D-glucoside [PMID 27424125]; glycitein [PMID 27424125]; glycitin [PMID 27424125]; lanatoside C [PMID 20116850]; lipopolysaccharide [PMID 31059760]; mebendazole [PMID 20116850]; meclocycline [PMID 20116850]; mercury dibromide [PMID 26272509, 27188386]; methapyrilene [PMID 30157460]; methionine sulfoximine [PMID 20116850]; methyl methanesulfonate [PMID 23649840]; methylisothiazolinone [PMID 31629900]; methylmercury chloride [PMID 28001369]; minocycline [PMID 20116850]; nickel atom [PMID 23195993, 24768652, 25583101]; nocodazole [PMID 20116850].
IL6R is affected by obeticholic acid [PMID 27939613]; ouabain [PMID 33760381]; oxytetracycline [PMID 20116850]; palmatine [PMID 20116850]; paracetamol [PMID 21420995, 26690555, 29067470, 31059760, 33387578]; pentanal [PMID 26079696]; perfluorooctanoic acid [PMID 32790152]; phenylmercury acetate [PMID 26272509, 27188386]; phorbol 13-acetate 12-myristate [PMID 16979875]; progesterone [PMID 21768398]; propidium [PMID 20116850]; puromycin [PMID 20116850]; pyrvinium [PMID 20116850]; raloxifene hydrochloride [PMID 32828944]; silicon dioxide [PMID 25351596]; sodium arsenite [PMID 29301061]; sotorasib [PMID 36139627]; testosterone enanthate [PMID 17440010]; theophylline [PMID 18951874]; tofacitinib [PMID 21548952]; trametinib [PMID 36139627]; trichloroethene [PMID 34233590]; trichostatin A [PMID 24935251, 28542535]; triclosan [PMID 30510588]; tris(2-butoxyethyl) phosphate [PMID 29024780].
IL6R is affected by tris(2-chloroethyl) phosphate [PMID 28886428]; valproic acid [PMID 24935251, 28001369].
IL6R is in a complex with G3BP1; IL6 [PMID 12773095, 15561601].